Pathway: lipoprotein biosynthesis (diacylglyceryl transfer)
Organism: Xylella fastidiosa (strain Temecula1 / ATCC 700964)

Class: Protein modification

Member: Phosphatidylglycerol--prolipoprotein diacylglyceryl transferase, gene lgt (PD_1365), UniProt Q87BT3, EC 2.5.1.145
  L-cysteinyl-[prolipoprotein] + a 1,2-diacyl-sn-glycero-3-phospho-(1'-sn-glycerol) = an S-1,2-diacyl-sn-glyceryl-L-cysteinyl-[prolipoprotein] + sn-glycerol 1-phosphate + H(+) [RHEA:56712]
  Location: Cell inner membrane; Multi-pass membrane protein
  Evidence for the pathway: by sequence model
